otic vesicle and hair cell differentiation enabled by rbm24a (D.rerio)
Organism: Danio rerio
Type: Gene Ontology causal activity model

Activities:
1. activity of rbm24a [mutant phenotype: PMID 33036919]
   is causally upstream of or within otic vesicle development [mutant phenotype: PMID 33036919]
2. activity of rbm24a [mutant phenotype: PMID 33036919]
   is causally upstream of or within hair cell differentiation [mutant phenotype: PMID 33036919]

Gene products: rbm24a